EC 1.21.98.3: anaerobic magnesium-protoporphyrin IX monomethyl ester cyclase (BRENDA)
Reaction: 131-hydroxy-magnesium-protoporphyrin IX 13-monomethyl ester + S-adenosyl-L-methionine = 131-oxo-magnesium-protoporphyrin IX 13-monomethyl ester + 5'-deoxyadenosine + L-methionine
Class: Oxidoreductases > Catalysing the reaction X-H + Y-H = X-Y > With other, known, physiological acceptors
Synonyms: BChE, Cyan7425_4778, Cyan7822_3999, F_1025, MPE cyclase
KEGG pathways: Biosynthesis of secondary metabolites; Porphyrin metabolism
MetaCyc pathways: 3,8-divinyl-chlorophyllide a biosynthesis II (anaerobic)

Gough, S.P.; Rzeznicka, K.; Peterson Wulff, R.; Francisco, J.d.; Hansson, A.; Jensen, P.E.; Hansson, M. A new method for isolating physiologically active Mg-protoporphyrin monomethyl ester, the substrate of the cyclase enzyme of the chlorophyll biosynthetic pathway (2007), Plant Physiol. Biochem., 45, 932-936.
Organisms: Rhodobacter capsulatus, Rhodobacter capsulatus ATCC BAA-309
Protein: bchE (P26168) [Rhodobacter capsulatus, Rhodobacter capsulatus ATCC BAA-309]
Application: synthesis (simplified method to prepare Mg-protoporphyrin monomethyl ester from freeze dried BchE mutant Rhodobacter capsulatus DB575 cells by extraction with acetone/H2O/25% NH3. Isolated Mg-protoporphyrin monomethyl ester can be identified by absorption and fluorescence spectroscopy, and its purity analyzed by HPLC. The extracted Mg-protoporphyrin monomethyl ester can be dried and redissolved in buffered DMSO to be used as substrate. Mg-protoporphyrin monomethyl ester is in addition a substrate to magnesium-protoporphyrin IX monomethyl ester (oxidative) cyclase, EC 1.13.14.81) [Rhodobacter capsulatus]
Names used: BChE [Rhodobacter capsulatus]

Boldareva-Nuianzina, E.N.; Blahova, Z.; Sobotka, R.; Koblizek, M. Distribution and origin of oxygen-dependent and oxygen-independent forms of Mg-protoporphyrin monomethylester cyclase among phototrophic proteobacteria (2013), Appl. Environ. Microbiol., 79, 2596-2604.
Organisms: Citromicrobium sp. CV44, Methylobacteriaceae bacterium RM11-8-1, Rhodobaca bogoriensis, Rhodobaca bogoriensis DSM 18756, Rhodobacterales bacterium chep-kr, Roseinatronobacter monicus, Roseinatronobacter sp. khil, Roseobacter sp., Roseobacter sp. B09, Roseobacter sp. Zun_kholvo
Protein: G3GIX0 [Citromicrobium sp. CV44]; bchE (J9JE44) [Methylobacteriaceae bacterium RM11-8-1]; bchE (J9JE46) [Rhodobaca bogoriensis, Rhodobaca bogoriensis DSM 18756]; G3GIX2 [Rhodobacterales bacterium chep-kr]; bchE (J7FAN3) [Roseinatronobacter monicus]; bchE (J7FBP5) [Roseinatronobacter sp. khil]; G3GIW8 [Roseobacter sp., Roseobacter sp. B09]; bchE (J7FBD4) [Roseobacter sp. Zun_kholvo]
Function: metabolism (comparison of the presence of BchE and AcsF genes encoding oxygen-independent and oxygen-dependent magnesium-protoporphyrin IX monomethylester cyclase, EC 1.21.98.3 and EC 1.14.13.81, respectively, in Proteobacteria. All tested species of aerobic anoxygenic phototrophs contain acsF genes, but some of them also retain the bchE gene. In contrast to bchE phylogeny, the AcsF phylogeny is in good agreement with 16S inferred phylogeny. The AcsF gene occupies a conserved position inside the photosynthesis gene cluster, whereas the BchE location in the genome varies largely between the species) [Roseobacter sp. Zun_kholvo, Roseinatronobacter monicus, Rhodobaca bogoriensis, Roseobacter sp., Citromicrobium sp. CV44, Rhodobacterales bacterium chep-kr, Methylobacteriaceae bacterium RM11-8-1, Roseinatronobacter sp. khil]
Names used: BChE [Roseobacter sp. Zun_kholvo, Roseinatronobacter monicus, Rhodobaca bogoriensis, Roseobacter sp., Citromicrobium sp. CV44, Rhodobacterales bacterium chep-kr, Methylobacteriaceae bacterium RM11-8-1, Roseinatronobacter sp. khil]

Yamanashi, K.; Minamizaki, K.; Fujita, Y. Identification of the chlE gene encoding oxygen-independent Mg-protoporphyrin IX monomethyl ester cyclase in cyanobacteria (2015), Biochem. Biophys. Res. Commun., 463, 1328-1333.
Organisms: Cyanothece sp. PCC 7425, Gloeothece verrucosa PCC 7822
Protein: B8HM76 [Cyanothece sp. PCC 7425]; Cyan7822_3999 (E0U5T3) [Gloeothece verrucosa PCC 7822]
Cofactors: Cobalamin [Cyanothece sp. PCC 7425, Gloeothece verrucosa PCC 7822]
Function: physiological function (expression of the gene restores the photosynthetic growth and bacteriochlorophyll production in a bchE lacking mutant of Rhodobacter capsulatus. Significant amounts of Mg-protoporphyrin IX monomethyl ester and 3,8-divinyl protochlorophyllide and monovinyl protochlorophyllide are identified in the transconjugant) [Cyanothece sp. PCC 7425, Gloeothece verrucosa PCC 7822]
Names used: Cyan7425_4778 [Cyanothece sp. PCC 7425]; Cyan7822_3999 [Gloeothece verrucosa PCC 7822]

Yang, Z.; Bauer, C. Rhodobacter capsulatus genes involved in early steps of the bacteriochlorophyll biosynthetic pathway (1990), J. Bacteriol., 172, 5001-5010.
Organisms: Rhodobacter capsulatus, Rhodobacter capsulatus ATCC BAA-309
Protein: bchE (P26168) [Rhodobacter capsulatus, Rhodobacter capsulatus ATCC BAA-309]
Function: physiological function (insertion mutant are defective in converting magnesium-protoporphyrin monomethyl ester to protochlorophyllide) [Rhodobacter capsulatus]
Names used: BChE [Rhodobacter capsulatus]; F_1025 [Rhodobacter capsulatus]

Ouchane, S.; Steunou, A.S.; Picaud, M.; Astier, C. Aerobic and anaerobic Mg-protoporphyrin monomethyl ester cyclases in purple bacteria: a strategy adopted to bypass the repressive oxygen control system (2004), J. Biol. Chem., 279, 6385-6394.
Organisms: Rubrivivax gelatinosus
Protein: bchE (Q7X2C7)
Substrates and products: magnesium-protoporphyrin IX 13-monomethyl ester + 3 S-adenosyl-L-methionine + H2O -> 3,8-divinyl protochlorophyllide a + 3 5'-deoxyadenosine + 3 L-methionine (product: overall reaction)
Cofactors: [4Fe-4S]-center (BchE sequence displays the conserved CXXXCXXC sequence essential for 4Fe-4S cluster formation and an active 4Fe-4S cluster is present in the protein. Isolated protein is yellow-brown in colour with an absorption peak around 410 nm)
Function: physiological function (a BchE mutant is photosynthesis-deficient, produces bacteriochlorophyll only under high oxygenation and accumulates Mg-protoporphyrin monomethyl ester under low oxygenation and anaerobiosis. A double knockout mutant lacking both Bche and aerobic magnesium-protoporphyrin IX monomethyl ester [oxidative] cyclase AcsF is devoid of photosystem and accumulates Mg-protoporphyrin monomethyl ester under both conditions indicating the involvement of the two enzymes at the same step of the biosynthesis pathway. AcsF acts strictly under high oxygenation conditions, whereas BchE is involved when the oxygen tension drops)
Expression: expression of the BchE gene is oxygen-independent
Subunits: dimer (2 * 63000, calculated, 2 * 43000, SDS-PAGE of truncated protein of 384 residues)
Molecular weight: 43000 Da; 63000 Da; 86000 Da (SDS-PAGE of truncated protein of 384 residues)
Cloning: expression in Escherichia coli
Purification: recombinant protein, preparation is yellow-brown in color. Only a small fraction can be solubilized with urea (6 M), and most of the iron-sulfur cluster is degraded upon solubilization of inclusion bodies
Names used: BChE

Gough, S.P.; Petersen, B.O.; Duus, J.O. Anaerobic chlorophyll isocyclic ring formation in Rhodobacter capsulatus requires a cobalamin cofactor (2000), Proc. Natl. Acad. Sci. USA, 97, 6908-6913.
Organisms: Rhodobacter capsulatus, Rhodobacter capsulatus ATCC BAA-309
Protein: bchE (P26168) [Rhodobacter capsulatus, Rhodobacter capsulatus ATCC BAA-309]
Substrates and products: 131-hydroxy-magnesium-protoporphyrin IX 13-monomethyl ester + S-adenosyl-L-methionine -> 131-oxo-magnesium-protoporphyrin IX 13-monomethyl ester + 5'-deoxyadenosine + L-methionine [Rhodobacter capsulatus, Rhodobacter capsulatus ATCC BAA-309]; 131-oxo-magnesium-protoporphyrin IX 13-monomethyl ester + S-adenosyl-L-methionine -> 3,8-divinyl protochlorophyllide a + 5'-deoxyadenosine + L-methionine [Rhodobacter capsulatus, Rhodobacter capsulatus ATCC BAA-309]; magnesium-protoporphyrin IX 13-monomethyl ester + S-adenosyl-L-methionine + H2O -> 131-hydroxy-magnesium-protoporphyrin IX 13-monomethyl ester + 5'-deoxyadenosine + L-methionine [Rhodobacter capsulatus, Rhodobacter capsulatus ATCC BAA-309]
Cofactors: Cobalamin (vitamin B12-requiring mutants of the bluE and bluB genes of Rhodobacter capsulatus, grown without B12, accumulate Mg-protoporphyrin monomethyl ester and its 3-vinyl-8-ethyl derivative. Cyclase activity in the B12-dependent mutants requires vitamin B12 but not protein synthesis) [Rhodobacter capsulatus]
Function: metabolism (proposed reaction mechanism for the Mg-protoporphyrin monomethyl ester-cyclase reaction starts with adenosylcobalamin forming the adenosyl radical, which leads to withdrawal of a hydrogen atom and formation of the benzylic-type 131-radical of Mg-protoporphyrin monomethyl ester. Withdrawal of an electron gives the 131-cation of Mg-protoporphyrin monomethyl ester. Hydroxyl ion attack on the cation gives 131-hydroxy-Mg-protoporphyrin monomethyl ester. Withdrawal of three hydrogen atoms leads successively to 131-keto-Mg-protoporphyrin monomethyl ester, its 132-Mg-protoporphyrin monomethyl ester, and cyclization to protochlorophyllide) [Rhodobacter capsulatus]

Yamanashi, K.; Minamizaki, K.; Fujita, Y. Identification of the chlE gene encoding oxygen-independent Mg-protoporphyrin IX monomethyl ester cyclase in cyanobacteria (2015), Biochem. Biophys. Res. Commun., 463, 1328-1333 .
Organisms: Cyanothece sp. PCC 7425, Gloeothece verrucosa PCC 7822, Rhodobacter capsulatus, Rhodobacter capsulatus SB1003
Protein: B8HM76 [Cyanothece sp. PCC 7425]; Cyan7822_3999 (E0U5T3) [Gloeothece verrucosa PCC 7822]; bchE (P26168) [Rhodobacter capsulatus, Rhodobacter capsulatus SB1003]
Natural substrates and products: magnesium-protoporphyrin IX 13-monomethyl ester + 3 S-adenosyl-L-methionine + H2O -> 3,8-divinyl protochlorophyllide a + 3 5'-deoxyadenosine + 3 L-methionine [Rhodobacter capsulatus, Cyanothece sp. PCC 7425, Gloeothece verrucosa PCC 7822, Rhodobacter capsulatus SB1003]
Cofactors: S-adenosyl-L-methionine [Rhodobacter capsulatus, Cyanothece sp. PCC 7425, Gloeothece verrucosa PCC 7822]
Function: evolution (BchE and ChlA/AcsF are mainly identified in anoxygenic photosynthetic bacteria and plants, respectively. Some photosynthetic bacteria have either both or one of the two enzymes. The phylogenetic relationships imply that both chlE/bchE and chlA/acsF genes had been the MPE cyclase genes inherited by a cyanobacterial common ancestor, and chlE has been later lost in several lineages. The chlA gene has persisted in all cyanobacterial lineages. A gene duplication of chlA to form chlAI and chlAII appears to have occurred in an early phase of evolution of cyanobacteria. Phylogenetic trees of ChlE/BchE and ChlA/AcsF, cyanobacteria and photosynthetic bacteria) [Rhodobacter capsulatus, Cyanothece sp. PCC 7425, Gloeothece verrucosa PCC 7822]; malfunction (bchE genes from Cyanothece strains PCC 7425 and PCC 7822 restore the photosynthetic growth and bacteriochlorophyll production in the bchE-lacking mutant of Rhodobacter capsulatus) [Rhodobacter capsulatus]; physiological function (expression of the bchE genes from Cyanothece strain PCC 7425 restores the photosynthetic growth and bacteriochlorophyll production in a bchE-lacking mutant of Rhodobacter capsulatus) [Cyanothece sp. PCC 7425]; physiological function (expression of the bchE genes from Cyanothece strain PCC 7822 restores the photosynthetic growth and bacteriochlorophyll production in a bchE-lacking mutant of Rhodobacter capsulatus) [Gloeothece verrucosa PCC 7822]
Variants: bchE genes from Cyanothece strains PCC 7425 and PCC 7822 restore the photosynthetic growth and bacteriochlorophyll production in the bchE-lacking mutant of Rhodobacter capsulatus [Rhodobacter capsulatus]
Cloning: gene bchE, phylogenetic analysis [Rhodobacter capsulatus]; gene Cyan7425_4778 or chlE, DNA and amino acid sequence determination and analysis, the chlE gene is located in a gene cluster, chlAII-ho2-hemN-chlE-desF, sequence comparisons and phylogenetic analysis, functional complementation of a bchE-lacking mutant of Rhodobacter capsulatus [Cyanothece sp. PCC 7425]; gene Cyan7822_3999 or chlE, DNA and amino acid sequence determination and analysis, the chlE gene is located at some distance from the chlAII-ho2-hemN gene cluster, sequence comparisons and phylogenetic analysis, functional complementation of a bchE-lacking mutant of Rhodobacter capsulatus [Gloeothece verrucosa PCC 7822]
Names used: BChE [Rhodobacter capsulatus]; chlE [Cyanothece sp. PCC 7425, Gloeothece verrucosa PCC 7822]; Cyan7425_4778 [Cyanothece sp. PCC 7425]; Cyan7822_3999 [Gloeothece verrucosa PCC 7822]; MPE cyclase [Rhodobacter capsulatus, Cyanothece sp. PCC 7425, Gloeothece verrucosa PCC 7822]; oxygen-independent Mg-protoporphyrin IX monomethyl ester cyclase [Rhodobacter capsulatus, Cyanothece sp. PCC 7425, Gloeothece verrucosa PCC 7822]

Wiesselmann, M.; Hebecker, S.; Borrero-de Acuna, J.M.; Nimtz, M.; Bollivar, D.; Jaensch, L.; Moser, J.; Jahn, D. Mg-protoporphyrin IX monomethyl ester cyclase from Rhodobacter capsulatus radical SAM-dependent synthesis of the isocyclic ring of bacteriochlorophylls (2020), Biochem. J., 477, 4635-4654 .
Organisms: Rhodobacter capsulatus, Rhodobacter capsulatus ATCC BAA-309, Rhodobacter capsulatus NBRC 16581, Rhodobacter capsulatus SB1003
Protein: bchE (P26168) [Rhodobacter capsulatus, Rhodobacter capsulatus ATCC BAA-309, Rhodobacter capsulatus NBRC 16581, Rhodobacter capsulatus SB1003]
Reaction and mechanism: magnesium-protoporphyrin IX 13-monomethyl ester + 3 S-adenosyl-L-methionine + H2O = 3,8-divinyl protochlorophyllide a + 3 5'-deoxyadenosine + 3 L-methionine (the oxygen-independent conversion of Mg-protoporphyrin IX monomethyl ester (Mg-PME) to protochlorophyllide (Pchlide) is catalyzed by the anaerobic Mg-PME cyclase termed BchE, via an unusual radical S-adenosylmethionine (SAM) and cobalamin-dependent BchE catalysis) [Rhodobacter capsulatus]
Natural substrates and products: magnesium-protoporphyrin IX 13-monomethyl ester + 3 S-adenosyl-L-methionine + H2O -> 3,8-divinyl protochlorophyllide a + 3 5'-deoxyadenosine + 3 L-methionine (overall reaction) [Rhodobacter capsulatus, Rhodobacter capsulatus NBRC 16581, Rhodobacter capsulatus ATCC BAA-309, Rhodobacter capsulatus SB1003]
Substrates and products: establishment of in vitro biosynthesis of the isocyclic ring moiety of bacteriochlorophyll using purified recombinant BchE, method development, overview [Rhodobacter capsulatus, Rhodobacter capsulatus NBRC 16581, Rhodobacter capsulatus ATCC BAA-309, Rhodobacter capsulatus SB1003]
Cofactors: Cobalamin (dependent on, ligated via Asp248, Glu249, Leu29, Thr71, Val97) [Rhodobacter capsulatus]; membrane-localized BchE requires an additional, heat-sensitive cytosolic cobalamin component for activity, BchE catalysis is not sustained in chimeric experiments when a cytosolic extract from Escherichia coli is used as a substitute [Rhodobacter capsulatus]; S-adenosyl-L-methionine (dependent on, ligated via Phe210, Glu308 and Lys320) [Rhodobacter capsulatus]; [4Fe-4S] cluster (ligated viaCys204, Cys208, Cys211) [Rhodobacter capsulatus]
Metals and ions: Fe2+ [Rhodobacter capsulatus]
Activators (+): BchE activity is stimulated by increasing concentrations of NADPH or SAM [Rhodobacter capsulatus]; NADPH [Rhodobacter capsulatus]; S-adenosyl-L-methionine [Rhodobacter capsulatus]
Inhibitors (-): S-adenosyl-L-homocysteine [Rhodobacter capsulatus]
Function: physiological function (during bacteriochlorophyll a biosynthesis, the oxygen-independent conversion of Mg-protoporphyrin IX monomethyl ester (Mg-PME) to protochlorophyllide (Pchlide) is catalyzed by the anaerobic Mg-PME cyclase termed BchE, via an unusual radical S-adenosylmethionine (SAM) and cobalamin-dependent BchE catalysis. Membrane-localized BchE requires an additional, heat-sensitive cytosolic component for activity) [Rhodobacter capsulatus]
Localisation: membrane [Rhodobacter capsulatus]
Names used: BChE [Rhodobacter capsulatus]; Mg-protoporphyrin IX monomethyl ester cyclase [Rhodobacter capsulatus]